A KEGG ortholog group

[Reactions catalysed]
2 Glyoxylate <=> 2-Hydroxy-3-oxopropanoate + CO2 (R00013)

[Pathways]
Glyoxylate and dicarboxylate metabolism (map00630)
Metabolic pathways (map01100)

[Functional classification]
Enzymes > 4. Lyases > 4.1  Carbon-carbon lyases > 4.1.1  Carboxy-lyases > 4.1.1.47  this ortholog

Name of this ortholog: tartronate-semialdehyde synthase
KEGG ortholog K01608
Symbol: gcl
EC: 4.1.1.47

[Genes in model organisms]
Escherichia coli K-12 MG1655: gcl
Pseudomonas aeruginosa PAO1: gcl

[Cross-references]
COG: COG0028
GO: 0009028

[References]
Chang YY et al. Molecular cloning, DNA sequencing, and biochemical analyses of Escherichia coli glyoxylate carboligase. An enzyme of the acetohydroxy acid synthase-pyruvate oxidase family. J Biol Chem 268:3911-9 (1993) PMID:8440684
